GAL7 (SGD:S000000222)
GO-CAM causal activity model. Organism: Saccharomyces cerevisiae S288C.

Annotated activities:
- GAL7 has UDP-glucose:hexose-1-phosphate uridylyltransferase activity [direct assay: PMID 387754]
- GAL7 acts in beta-D-galactose catabolic process via UDP-galactose, Leloir pathway [direct assay: PMID 387754]
- GAL7 has zinc ion binding [automatically integrated combinatorial: PMID 30358795]
Other statements:
- GAL7 (located in cytoplasm) [direct assay: PMID 10993714]